Simvastatin Predicted Metabolism Pathway (SMP0174691, PW176369)

Organism: Homo sapiens
Category: Metabolic

Description:
Metabolites of Simvastatin are predicted with biotransformer.

Proteins:
Cytochrome P450 3A4 (CYP3A4, P08684)

Compounds and other labels in the diagram:
Liver; Simvastatin

References:
PMID 35536252, PMID 11181494, PMID 3460094, PMID 3267210